Automatic matches of the figure's words to Homo sapiens gene names (unchecked): DEPTOR, TSC2, TSC1, RHEB, ULK1, ELF3, EIF4E

Caption: mTOR signaling pathway The scheme depicts mTOR signaling cascade in the regulation of energy and growth factor-dependent translation and autophagy.
Paper: Spatial regulation of the mTORC1 system in amino acids sensing pathway. Tsukasa Suzuki, et al. Acta Biochim Biophys Sin (Shanghai). 2011 Sep;43(9):671-679. PMC3160786, F1
Pathway figure: mTOR signaling pathway The scheme depicts mTOR signaling cascade in the regulation of energy and growth factor-dependent translation and autophagy
